Testosterone biosynthesis
KEGG network element N01541, Homo sapiens
Type: Reference

[Definition]
Pregnenolone -- CYP17A1 >> HSD3B1/2 -> Androstenedione -- (AKR1C3,HSD17B) -> T -- SRD5A -> DHT

[Steps]
1. Pregnenolone is converted or moved to Androstenedione by CYP17A1, then HSD3B1/2 (HSD3B1, HSD3B2).
2. Androstenedione is converted or moved to T (Testosterone) by (AKR1C3,HSD17B) (AKR1C3, HSD17B3, HSD17B2, HSD17B8, HSD17B6).
3. T is converted or moved to DHT (Dihydrotestosterone) by SRD5A (SRD5A1, SRD5A2, SRD5A3).

[Metabolites]
Pregnenolone (C01953)
Androstenedione (C00280)
Testosterone (C00535)
Dihydrotestosterone (C03917)

[Genes]
CYP17A1; cytochrome P450 family 17 subfamily A member 1 (GeneID 1586)
HSD3B1; hydroxy-delta-5-steroid dehydrogenase, 3 beta- and steroid delta-isomerase 1 (GeneID 3283)
HSD3B2; hydroxy-delta-5-steroid dehydrogenase, 3 beta- and steroid delta-isomerase 2 (GeneID 3284)
AKR1C3; aldo-keto reductase family 1 member C3 (GeneID 8644)
HSD17B3; hydroxysteroid 17-beta dehydrogenase 3 (GeneID 3293)
HSD17B2; hydroxysteroid 17-beta dehydrogenase 2 (GeneID 3294)
HSD17B8; hydroxysteroid 17-beta dehydrogenase 8 (GeneID 7923)
HSD17B6; hydroxysteroid 17-beta dehydrogenase 6 (GeneID 8630)
SRD5A1; steroid 5 alpha-reductase 1 (GeneID 6715)
SRD5A2; steroid 5 alpha-reductase 2 (GeneID 6716)
SRD5A3; steroid 5 alpha-reductase 3 (GeneID 79644)

[Network maps]
Steroid hormone biosynthesis (nt06019)

[Pathways]
Steroid hormone biosynthesis (hsa00140)
